Oxcarbazepine Drug Metabolism Action Pathway (SMP0143217, PW144885)

Organism: Homo sapiens
Category: Drug Action

Compounds and other labels in the diagram
Oxcarbazepine